Receptor: TRHDE
Organism: Homo sapiens
Protein name: Thyrotropin-releasing hormone-degrading ectoenzyme

Ligands in cell-cell communication lists:
1. EFNB1 (Ephrin-B1): listed by Cellinker (via LIANA), NicheNet v2